Organism: Clostridioides difficile (strain 630) (Peptoclostridium difficile)

Sub-pathway: L-leucine from 3-methyl-2-oxobutanoate
Step 2 of 4: 3-isopropylmalate dehydratase large subunit, gene leuC (CD630_09900), UniProt Q18AJ2, EC 4.2.1.33
  (2R,3S)-3-isopropylmalate = (2S)-2-isopropylmalate [RHEA:32287]
  Cofactors: [4Fe-4S] cluster
  Function: Catalyzes the isomerization between 2-isopropylmalate and 3-isopropylmalate, via the formation of 2-isopropylmaleate.
  Evidence for the pathway: by sequence model
Step 2 of 4: 3-isopropylmalate dehydratase small subunit, gene leuD (CD630_09910), UniProt Q18AJ1, EC 4.2.1.33
  (2R,3S)-3-isopropylmalate = (2S)-2-isopropylmalate [RHEA:32287]
  Function: Catalyzes the isomerization between 2-isopropylmalate and 3-isopropylmalate, via the formation of 2-isopropylmaleate.
  Evidence for the pathway: by sequence model

Pathway: L-leucine biosynthesis (amino-acid biosynthesis) in Clostridioides difficile (strain 630) (Peptoclostridium difficile).
